Pathway figure: Ras activation by •NO-mediated processes in pancreatic cancer
Paper: Regulation of Ras Proteins by Reactive Nitrogen Species. Michael F. Davis, et al. Free Radic Biol Med. ;51(3):565-575. PMC3549334, F7
Text mining of the figure suggests these Homo sapiens genes: RALA, RALB, HRAS

Caption: Model of Ras activation by •NO-mediated processes in pancreatic cancer. Pancreatic cancer growth and maintenance is dependent, in part, on activation of eNOS by oncogenic K-ras. NO subsequently activates wild-type H-ras and N-ras. H- and N-ras contribute to the effects of oncogenic K-ras, which include anchorage-independent growth and tumor formation in mice. N-ras and H-ras may also activate PI3K/Akt, which would constitute a positive feedback activation of the PI3K pathway.
